Possible Homo sapiens genes, matched automatically to the figure's text: LRP6, LRP5, APC, CTNNB1, SFRP2

Caption: SFRP2 and the canonical Wnt signaling pathway. a In the absence of Wnt ligands, an activated destruction complex consisting of proteins such as DvL and APC enables β-catenin ubiquitination by β-TrCP and subsequent degradation of β-catenin in the proteasome. b When Wnt ligands binds to FzD receptors, LRP becomes phosphorylated and the destruction complex moves towards the plasma membrane. By this means, the destruction complex remains inactive and, therefore, β-catenin is not ubiquitinated and degraded. Finally, β-catenin translocates to the nucleus and transcription of Wnt target genes is initiated. c Several studies suggest that the effect of SFRP2 on Wnt signaling is dependent on the concentration. High concentrations are described to drive towards Wnt antagonism. SFRP2 is able to sequester Wnt ligands and prevent binding to FzD receptors. d At low concentrations of SFRP2, SFRP2 is able to synergize with Wnt ligands, enhancing their ability to activate Wnt signaling. Interestingly, SFRP2 is also described to directly bind to FzD receptors, activating the signaling cascade. The agonistic effect of SFRP2 might also be context dependent, where the expression of FzD5 is crucial for SFRP2 to function as potent Wnt activator. This figure was prepared using Servier Medical Art under a Creative Commons Attribution 3.0 Unported License
Paper: Secreted frizzled-related protein 2: a key player in noncanonical Wnt signaling and tumor angiogenesis. Karlijn van Loon, et al. Cancer Metastasis Rev. 2021;40(1):191-203. PMC7897195, F2
Pathway figure: SFRP2 and the canonical Wnt signaling pathway
